# Cell division protein kinase 12 (gene CDK12, UniProt Q9NYV4, HMDBP01293, locus 17q12); also called CDC2-related protein kinase 7, Cdc2-related kinase, arginine/serine-rich, Cell division cycle 2-related protein kinase 7, CrkRS

Organism: Homo sapiens
Type: enzyme
EC: 2.7.11.22, 2.7.11.23
Location: Nucleus; Nucleus speckle
General function: Involved in protein kinase activity
Specific function: Involved in RNA splicing
Domains: Pkinase (PF00069)

## Associated metabolites
Adenosine triphosphate; ADP

## Gene Ontology
Function: catalytic activity; protein serine/threonine kinase activity; protein kinase activity; atp binding; adenyl ribonucleotide binding; adenyl nucleotide binding; purine nucleoside binding; nucleoside binding; binding; kinase activity; transferase activity, transferring phosphorus-containing groups; transferase activity
Process: protein amino acid phosphorylation; phosphorus metabolic process; metabolic process; cellular metabolic process; phosphate metabolic process; phosphorylation

## References
PMID 15489334, PMID 19608861, PMID 18669648, PMID 19690332, PMID 18691976, PMID 19369195, PMID 15302935, PMID 17081983, PMID 19413330, PMID 16964243, PMID 16625196, PMID 12168954, PMID 19007248, PMID 17344846, PMID 10048485, PMID 17192257, PMID 11683387